3-oxo-(5Z)-dodecenoyl-CoA (cpd33395) in ModelSEED biochemistry

formula C33H50N7O18P3S, charge -4, mass 957.775; SMILES CCCCCC/C=C\CC(=O)CC(=O)SCCNC(=O)CCNC(=O)[C@H](O)C(C)(C)COP(=O)([O-])OP(=O)([O-])OC[C@H]1O[C@@H](n2cnc3c(N)ncnc32)[C@H](O)[C@@H]1OP(=O)([O-])[O-]; InChIKey VKLHSLOWDWGVGP-CGGPSVLLSA-J

Synonyms: 3-oxo-12:1-delta5-CoA; 3-oxo-5-cis-dodecenoyl-CoA

MetaCyc CPD-19153

Formed in:
- Acetyl-CoA + (3Z)-dec-3-enoyl-CoA <=> CoA + 3-oxo-(5Z)-dodecenoyl-CoA (rxn45041)
Consumed in:
- NADH + H+ + 3-oxo-(5Z)-dodecenoyl-CoA <=> NAD + (S)-3-hydroxy-(5Z)-dodecenoyl-CoA (rxn47879)